# Organelle contact sites

Organism: Homo sapiens
Source: MitoCarta3.0 (Rath et al. 2021, PMID:33174596)

Members (14):
- AHCYL1 (adenosylhomocysteinase like 1): (outer membrane)
- ATAD3A (ATPase family AAA domain containing 3A): (inner membrane)
- ATAD3B (ATPase family AAA domain containing 3B): (inner membrane)
- FKBP8 (FKBP prolyl isomerase 8): (outer membrane)
- FUNDC2 (FUN14 domain containing 2): (outer membrane)
- MFN1 (mitofusin 1): (outer membrane)
- MFN2 (mitofusin 2): (outer membrane)
- MIGA2 (mitoguardin 2): (outer membrane)
- PIGBOS1 (PIGB opposite strand 1): (outer membrane)
- RMDN3 (regulator of microtubule dynamics 3): (outer membrane)
- SPIRE1 (spire type actin nucleation factor 1): (outer membrane)
- STX17 (syntaxin 17): (outer membrane)
- SYNJ2BP (synaptojanin 2 binding protein): (outer membrane)
- VDAC1 (voltage dependent anion channel 1): (outer membrane)

Parent terms: is a Mitochondrial dynamics and surveillance
